3H,19H-cyclopropa[9,10]cyclopenta[a]phenanthrene (cpd23618) in ModelSEED biochemistry

formula C30H48O, charge 0, mass 424.0; SMILES C=C(CC[C@@H](C)[C@H]1CC[C@@]2(C)[C@@H]3CC[C@H]4[C@H](C)C(=O)CC[C@@]45C[C@@]35CC[C@]12C)C(C)C; InChIKey NFRXSIOHGADFRG-MEMZBLDGSA-N

Synonyms: (4alpha,5alpha,9beta)-4,14-dimethyl-9,19-cycloergost-24(28)-en-3-one; 4alpha,14-dimethyl-9beta,19-cyclo-5alpha-ergost-24(28)-en-3-one; 4alpha,14alpha-dimethyl-9beta,19-cyclo-ergost-24(241)-en-3-one; 9,19-cyclo-5alpha,9beta-ergost-24(28)-en-3-one; cycloeucalenone

MetaCyc CPD-12868; ChEBI 142915

Formed in:
- NAD + 4alpha-carboxy-4beta,14alpha-dimethyl-9beta,19-cyclo-5alpha-ergost-24(241)-en-3beta-ol <=> NADH + CO2 + 3H,19H-cyclopropa[9,10]cyclopenta[a]phenanthrene (rxn22239, EC 1.1.1.-)
Consumed in:
- NADPH + H+ + 3H,19H-cyclopropa[9,10]cyclopenta[a]phenanthrene <=> NADP + Cycloeucalenol (rxn22240, EC 1.1.1.-)